HCST (Homo sapiens): relations recorded in Recon X
Pathway Commons derived these pairs by rule from the database's reactions. Any PMIDs belong to those reactions, and may not test the pair.

HCST catalyses a step that follows the step catalysed by CDIPT [PMID 2425833, 7624799, 7628435, 7713498, 8246984, 9113989 and 3 more]; INPP5B [PMID 7624799, 7713498, 7721860, 7761412, 8246984, 9113989 and 5 more]; INPP5E [PMID 7624799, 7713498, 7721860, 7761412, 8246984, 9113989 and 5 more]; OCRL [PMID 7624799, 7713498, 7721860, 7761412, 8246984, 9113989 and 5 more]; PI4K2A [PMID 164238, 2174051, 7624799, 7713498, 8246984, 8662589 and 10 more]; PI4KB [PMID 164238, 2174051, 7624799, 7713498, 8246984, 8662589 and 10 more]; PIK3C2A [PMID 9043658, 9211928, 10358929, 11493657]; PIK3C2B [PMID 9043658, 9211928, 10358929, 11493657]; PIK3C2G [PMID 9043658, 9211928, 10358929, 11493657]; PIK3C3 [PMID 9043658, 9211928, 10358929, 11493657]; PIK3CA [PMID 9043658, 9211928, 10358929, 11493657]; PIP4K2A [PMID 164238, 2174051, 7624799, 7713498, 7852364, 8246984 and 5 more]; PIP4K2B [PMID 164238, 2174051, 7624799, 7713498, 7852364, 8246984 and 5 more]; PIP4K2C [PMID 164238, 2174051, 7624799, 7713498, 7852364, 8246984 and 5 more]; PIP5K1A [PMID 164238, 2174051, 7624799, 7713498, 7852364, 8246984 and 7 more]; PIP5K1B [PMID 164238, 2174051, 7624799, 7713498, 7852364, 8246984 and 7 more]; PIP5K1C [PMID 164238, 2174051, 7624799, 7713498, 7852364, 8246984 and 7 more]; PLD2 [PMID 3135804, 7624799, 7628435, 7713498, 8246984, 9113989 and 3 more]; SYNJ1 [PMID 7624799, 7713498, 7721860, 7761412, 8246984, 9113989 and 5 more]; SYNJ2 [PMID 7624799, 7713498, 7721860, 7761412, 8246984, 9113989 and 5 more].
HCST catalyses a step that precedes the step catalysed by INPP5A [PMID 2174051, 7624799, 7713498, 8246984, 9113989, 10358929 and 2 more]; INPP5B [PMID 2174051, 7624799, 7713498, 8246984, 9113989, 10358929 and 2 more]; INPP5D [PMID 2174051, 7624799, 7713498, 8246984, 9113989, 10358929 and 2 more]; INPP5E [PMID 2174051, 7624799, 7713498, 8246984, 9113989, 10358929 and 2 more]; INPPL1 [PMID 2174051, 7624799, 7713498, 8246984, 9113989, 10358929 and 2 more]; PI4K2A [PMID 7624799, 7628435, 7713498, 8246984, 9113989, 9211928 and 5 more]; PI4KB [PMID 7624799, 7628435, 7713498, 8246984, 9113989, 9211928 and 5 more]; PIP4K2A [PMID 7624799, 7628435, 7713498, 8246984, 9113989, 9211928 and 6 more]; PIP4K2B [PMID 7624799, 7628435, 7713498, 8246984, 9113989, 9211928 and 6 more]; PIP4K2C [PMID 7624799, 7628435, 7713498, 8246984, 9113989, 9211928 and 6 more]; PIP5K1A [PMID 1850246, 1851250, 2174884, 7624799, 7628435, 7713498 and 11 more]; PIP5K1B [PMID 1850246, 1851250, 2174884, 7624799, 7628435, 7713498 and 11 more]; PIP5K1C [PMID 1850246, 1851250, 2174884, 7624799, 7628435, 7713498 and 11 more]; SYNJ1 [PMID 2174051, 7624799, 7713498, 8246984, 9113989, 10358929 and 2 more]; SYNJ2 [PMID 2174051, 7624799, 7713498, 8246984, 9113989, 10358929 and 2 more].
HCST controls consumption of 1-phosphatidyl-1D-myo-inositol 4,5-bisphosphate [PMID 2174051, 7624799, 7713498, 8246984, 9113989, 12507995 and 1 more]; 1-phosphatidyl-1D-myo-inositol 4-phosphate(3-) [PMID 7624799, 7713498, 8246984, 9113989, 9337861, 9830063 and 1 more]; 1-phosphatidyl-1D-myo-inositol 5-phosphate(3-) [PMID 10358929]; 1-phosphatidyl-1D-myo-inositol(1-) [PMID 7624799, 7628435, 7713498, 8246984, 9113989, 9337861 and 2 more].
HCST controls production of 1-phosphatidyl-1D-myo-inositol 3,4,5-trisphosphate(7-) [PMID 2174051, 7624799, 7713498, 8246984, 9113989, 12507995 and 1 more]; 1-phosphatidyl-1D-myo-inositol 3,4-bisphosphate(5-) [PMID 7624799, 7713498, 8246984, 9113989, 9337861, 9830063 and 1 more]; 1-phosphatidyl-1D-myo-inositol 3,5-bisphosphate(5-) [PMID 10358929]; 1-phosphatidyl-1D-myo-inositol 3-phosphate(3-) [PMID 7624799, 7628435, 7713498, 8246984, 9113989, 9337861 and 2 more].
HCST is in a complex with PIK3CG.